(R)-adrenaline
Type: small molecule
Organism: Homo sapiens
Identifier: CHEBI:28918

Targets:
- (R)-adrenaline (small molecule) up-regulates LATS1 (indirect). PMID 23075495
- (R)-adrenaline (small molecule) up-regulates LATS1/2 (protein family) (indirect). PMID 23075495
- (R)-adrenaline (small molecule) up-regulates LATS2 (indirect). PMID 23075495
- (R)-adrenaline (small molecule) up-regulates the activity of ADRA1A by chemical activation. PMID 7651358
- (R)-adrenaline (small molecule) up-regulates the activity of ADRA1B by chemical activation. PMID 7651358
- (R)-adrenaline (small molecule) up-regulates the activity of ADRA1D by chemical activation. PMID 7651358
- (R)-adrenaline (small molecule) up-regulates ADRB2 by chemical activation. PMID 22863277